Organism: Myxococcus xanthus (strain DK1622)

Sub-pathway: L-seryl-tRNA(Sec) from L-serine and tRNA(Sec)
Step 1 of 1: Serine--tRNA ligase, gene serS (MXAN_1941), UniProt Q1DAZ4, EC 6.1.1.11
  tRNA(Ser) + L-serine + ATP = L-seryl-tRNA(Ser) + AMP + diphosphate + H(+) [RHEA:12292]
  tRNA(Sec) + L-serine + ATP = L-seryl-tRNA(Sec) + AMP + diphosphate + H(+) [RHEA:42580]
  Location: Cytoplasm
  Function: Catalyzes the attachment of serine to tRNA(Ser). Is also able to aminoacylate tRNA(Sec) with serine, to form the misacylated tRNA L-seryl-tRNA(Sec), which will be further converted into selenocysteinyl-tRNA(Sec).
  Evidence for the pathway: by sequence model

Pathway: selenocysteinyl-tRNA(Sec) biosynthesis (aminoacyl-trna biosynthesis) in Myxococcus xanthus (strain DK1622).
